A KEGG ortholog group

Name of this ortholog: lanthionine-containing peptide SapB
KEGG ortholog K24913
Symbol: ramS, amfS
